Organism: Haemophilus influenzae (strain ATCC 51907 / DSM 11121 / KW20 / Rd)

Member: Long-chain-fatty-acid--CoA ligase, gene fadD (HI_0390.1), UniProt P46450, EC 6.2.1.3
  a long-chain fatty acid + ATP + CoA = a long-chain fatty acyl-CoA + AMP + diphosphate [RHEA:15421]
  Cofactors: Mg(2+)
  Location: Membrane; Peripheral membrane protein
  Evidence for the pathway: by similarity

Pathway: fatty acid beta-oxidation (lipid metabolism) in Haemophilus influenzae (strain ATCC 51907 / DSM 11121 / KW20 / Rd).
